Possible Homo sapiens genes, matched automatically to the figure's text: TCP1, SPATA7, SLC25A20, BCR, CRYBG1, PIKFYVE, ACP4, RAN

Caption: Gene interaction network analysis associated with the acyl lipid metabolism related candidates underlying the CI of unique QTL. The visualized interaction network of 54 candidates was constructed by String software and exhibited by Cytoscape V-3.5.0 software. The five different regions represent different metabolic pathway of acyl lipid metabolism. Nodes represent the potential candidates and edges represent the interaction of them. Node size represents “Degree” and edge size represents “Combined-score,” and the color for nodes and edges represents the “Betweenness certrality” and “Edge Betweenness”, respectively. All the value for these four parameters was calculated by Network Analyzer that included in Cytoscape V-3.5.0 software.
Paper: Stable, Environmental Specific and Novel QTL Identification as Well as Genetic Dissection of Fatty Acid Metabolism in Brassica napus. Binghao Bao, et al. Front Plant Sci. 2018;9:1018. PMC6057442, F4
Pathway figure: Gene interaction network analysis associated with the acyl lipid metabolism related candidates underlying the CI of unique QTL
